PCDH10
Organism: Homo sapiens
Identifier: Q9P2E7
Protein name: Protocadherin-10

Regulation collected from pathway and interaction resources:
- CUX1 (Homeobox protein cut-like 1) represses transcription of PCDH10 [Pavlidis2021; PMID 19635798]
- CUX1 (Protein CASP) represses transcription of PCDH10 [Pavlidis2021; PMID 19635798]
- hsa-miR-552-3p targets the mRNA of PCDH10 [miRTarBase; PMID 33867818]
- MALAT1 acts on PCDH10 [ncRDeathDB; PMID 25085246]
- Binding partners, no direction known: ABI2 [ELM, Lit-BM-17; PMID 24439376, 24439377]

Intercellular roles and location: adhesion, cell adhesion, cell surface, extracellular, intracellular, plasma membrane, plasma membrane transmembrane, transmembrane